Pathway figure: Proposed biosynthetic pathway for cylindrospermopsin (see text for detail)
Paper: On the Chemistry, Toxicology and Genetics of the Cyanobacterial Toxins, Microcystin, Nodularin, Saxitoxin and Cylindrospermopsin. Leanne Pearson, et al. Mar Drugs. 2010;8(5):1650-1680. PMC2885083, F11
Possible Homo sapiens genes, matched automatically to the figure's text: PTPN5, SELENOI, PAICS
